Organism: Escherichia coli K-12 MG1655
Location: Cell inner membrane; Multi-pass membrane protein
General function: Involved in transporter activity
Specific function: Transporter of glycerol across the cytoplasmic membrane, with limited permeability to water and small uncharged compounds such as polyols

Pathways:
glycerol metabolism (PW000914); glycerol metabolism II (PW000915); glycerol metabolism III (sn-glycero-3-phosphoethanolamine) (PW000916); glycerol metabolism IV (glycerophosphoglycerol) (PW000917); glycerol metabolism V (glycerophosphoserine) (PW000918); inner membrane transport (PW000786)

Metabolites:
D-Glyceraldehyde; Glycerol; Urea

Gene Ontology:
Component: cell part; integral to membrane; intrinsic to membrane; membrane; membrane part
Function: transporter activity
Process: establishment of localization; transmembrane transport; transport

References:
PMID 9278503, PMID 11226336, PMID 15919996, PMID 11039922, PMID 16738553, PMID 6998951, PMID 2544860, PMID 8346018, PMID 11964478, PMID 11101882, PMID 1372899

Protein: Glycerol uptake facilitator protein (glpF, b3927, UniProt P0AER0); also called Aquaglyceroporin